Regulon: T-box(Asn) regulon
Species: Clostridium hiranonis DSM 13275
Database: RegPrecise 3
Biological process: Amino acid metabolism
Effector: Asn-tRNA
Regulator family: RF00230
Regulog: T-box(Asn) - Clostridiaceae
Regulator type: RNA regulatory element
Size: 1 genes in 1 operons
Method: comparative genomics reconstruction; positions are relative to the first gene's start codon

Regulated operons:
Operon asnS
  Element: TAAATGCAGTGAAAA... at -202 (score 124.3)
  asnS (CLOHIR_00190): Asparaginyl-tRNA synthetase (EC 6.1.1.22)
